PRKAA2 (protein kinase, AMP-activated, alpha 2 catalytic subunit)
Signalling relations curated in SPIKE. Organism: Homo sapiens.

Member of: AMPK (complex); AMPK heterotrimer (inactive) (complex)